EC 2.1.1.367: [histone H3]-lysine(9) N-methyltransferase

Class: Transferases (EC 2.-.-.-) > Transferring one-carbon groups (EC 2.1.-.-) > Methyltransferases (EC 2.1.1.-)
Reaction catalysed:
- L-lysyl(9)-[histone H3] + S-adenosyl-L-methionine = N(6)-methyl-L-lysyl(9)-[histone H3] + S-adenosyl-L-homocysteine + H(+)
Rhea reactions: L-lysyl(9)-[histone H3] + S-adenosyl-L-methionine = N(6)-methyl-L-lysyl(9)-[histone H3] + S-adenosyl-L-homocysteine + H(+) (RHEA:60280)
Comments:
- This entry describes several enzymes that methylate the L-lysine-9 residue of histone H3 (H3K9) only once, generating a monomethylated form.
- These modifications influence the binding of chromatin-associated proteins. cf. EC 2.1.1.355, EC 2.1.1.366, and EC 2.1.1.368.

Swiss-Prot proteins (22 in 7 organisms):
- Arabidopsis thaliana (Mouse-ear cress): SUVH3 (Q9C5P4), SUVH4 (Q8GZB6), SUVH5 (O82175), SUVH6 (Q8VZ17), SUVH7 (Q9C5P1), SUVH8 (Q9C5P0)
- Caenorhabditis elegans: met-2 (P34544)
- Chlamydomonas reinhardtii (Chlamydomonas smithii): SUVH3 (Q5QD03)
- Cryptococcus neoformans (strain H99 / ATCC 208821 / CBS 10515 / FGSC 9487) (Cryptococcus neoformans var. grubii serotype A): CLR4 (J9VWH9)
- Homo sapiens (Human): ASH1L (Q9NR48), EHMT1 (Q9H9B1), EHMT2 (Q96KQ7), MECOM (Q03112), PRDM16 (Q9HAZ2), SETD5 (Q9C0A6)
- Mus musculus (Mouse): Ash1l (Q99MY8), Ehmt1 (Q5DW34), Ehmt2 (Q9Z148), Mecom (P14404), Prdm16 (A2A935), Setd5 (Q5XJV7)
- Schizosaccharomyces pombe (strain 972 / ATCC 24843) (Fission yeast): clr4 (O60016)
